7-hydroxyisoflavones (cpd22209) in ModelSEED biochemistry

formula C15H4O3R8, charge 0, mass 238.0; SMILES *c1cc(C2C(=O)c3c(*)c(*)c(O)c(*)c3OC2*)c(*)c(*)c1*

Synonyms: a 7-hydroxyisoflavonoid

MetaCyc 7-hydroxyisoflavones

Formed in:
- H2O + 7-beta-D-apiofuranosyl-(1->6)-beta-D-glucopyranosyloxy) isoflavonoid <=> 7-hydroxyisoflavones + beta-D-apiofuranosyl-(1->6)-D-glucose (rxn25401, EC 3.2.1.161)
- H2O + Apiofuranosylglu-7-hydroxyisoflavonoids <=> 7-hydroxyisoflavones + beta-D-apiofuranosyl-(1->6)-D-glucose (rxn44285)
Consumed in:
- S-Adenosyl-L-methionine + 7-hydroxyisoflavones <=> S-Adenosyl-homocysteine + H+ + 7-methoxyisoflavones (rxn24139, EC 2.1.1.150)